Linseed Oil
Mus musculus, Comparative Toxicogenomics Database, MeSH D008043

Linseed Oil results in increased expression of mRNA:
- Ccl3, Il2rg, Il4, Jak1, Lck, Stat6, Syk, Tlr4, Tlr6, Tlr8 (PMID 23409006)
- Esr1 (PMID 21138602)

Linseed Oil results in decreased phosphorylation of protein:
- Akt1, Erbb2, Esr1 (PMID 21138602)

Linseed Oil results in decreased expression of mRNA:
- Cox7a1, Cox8b (PMID 23409006)
- Igf1r (PMID 21138602)

Linseed Oil results in decreased expression of protein:
- Erbb2, Esr1, Ncoa3 (PMID 21138602)

Interactions in context:
- Tamoxifen promotes the reaction [Linseed Oil results in decreased expression of ESR1 protein] (PMID 21138602)
- Linseed Oil inhibits the reaction [Tamoxifen results in decreased expression of ESR2 mRNA] (PMID 21138602)
